Type: synthetic organic

Targets:
TRPML1 [MCOLN1] (channel blocker; pIC50 6.2; human; PMID 33859333)
TRPML1 [MCOLN1] (channel blocker; pIC50 6.7; human; PMID 33859333)
TRPML1 [MCOLN1] (inhibitor, inhibition; pIC50 6.2; human; PMID 33859333)
TRPML2 [MCOLN2] (inhibitor, inhibition; pIC50 5.2; human; PMID 33859333)
TRPML3 [MCOLN3] (inhibitor, inhibition; pIC50 4.7; human; PMID 33859333)

Ligand: estradiol 3-methyl ether